7,8-epoxy-17S-hydroxy-docosahexaenoate (cpd33008) in ModelSEED biochemistry

formula C22H29O4, charge -1, mass 357.469; SMILES CC/C=C\C[C@H](O)/C=C/C=C\C=C\C=C\[C@@H]1O[C@H]1C/C=C\CCC(=O)[O-]; InChIKey BOFBVWROGCPAFH-LDOXQWQISA-M

Synonyms: (7S,8S)-epoxy-resolvin; 7S,8S-epoxy-17S-hydroxy-4Z,9E,11E,13Z,15E,19Z-docosahexaenoate; 7S,8S-epoxy-17S-hydroxy-4Z,9E,11E,13Z,15E,19Z-docosahexaenoic acid

MetaCyc CPD66-79

Formed in:
- (4Z,7S,8E,10Z,13E,15Z,17S,19Z)7-hydroperoxy-17-hydroxydocosa-4,8,10,13,15,19-hexaenoate => H2O + 7,8-epoxy-17S-hydroxy-docosahexaenoate (rxn47657)
- RCTR1 <=> GSH + 7,8-epoxy-17S-hydroxy-docosahexaenoate (rxn57594)
Consumed in:
- H2O + 7,8-epoxy-17S-hydroxy-docosahexaenoate <=> Resolvin D2 (rxn41464, EC 3.3.2.-)
- H2O + 7,8-epoxy-17S-hydroxy-docosahexaenoate <=> Resolvin D1 (rxn43304)